MNXR134371: 4-Cresol,NADPH:oxogen oxidoreductase (2-hydroxylating)

Reaction: 3-methylcatechol + NADP(+) + H2O = H(+) + O2 + NADPH + 4-methylphenol
Mass and charge balanced.
EC numbers: 1.14.13.7 (phenol 2-monooxygenase (NADPH))

The same reaction in each source database:
- ModelSEED rxn02547 (4-Cresol,NADPH:oxogen oxidoreductase (2-hydroxylating)): NADPH + O2 + H+ + p-Cresol = H2O + NADP + 3-Methylcatechol
